Organism: Mus musculus

Ligands in cell-cell communication lists:
1. Ctnnb1 (Catenin beta-1): listed by Ding 2016
2. INS: listed by Ding 2016

Receptor: Kmt2a
Protein name: Histone-lysine N-methyltransferase 2A